PDGF/PDGFR which leads to proliferation and anti-apoptosis in megakaryocytes
Platelet-derived growth factor enhances platelet recovery in a murine model of radiation-induced thrombocytopenia and reduces apoptosis in megakaryocytes via its receptors and the PI3-k/Akt pathway. Jie Yu Ye, et al. Haematologica. 2010 Oct;95(10):1745-1753. PMC2948101, Figure 7

A schematic illustration of the PI3-k/Akt pathway initiated by PDGF/PDGFR which leads to proliferation and anti-apoptosis in megakaryocytes. An interaction between PDGF and PDGFR induces receptor dimerization and auto-phosphorylation on tyrosine kinase. The phospho-tyrosine functions as the docking sites for PI3-k molecules. Activated PI3-k leads to downstream Akt phosphorylation. Activation of Akt protects the mitochondrial membrane from depolarization and inhibits the release of cytochrome c, which negatively regulates the expression of activated caspase-3. Additionally, phosphorylation of Akt also inactivates caspase-3 directly. These signaling cascades lead to inhibition of megakaryocytes apoptosis. Imatinib mesylate used as a tyrosine kinase inhibitor, blocks the activation of the PDGF receptor. Wortmannin specifically inhibits PI3-kinase activity. Abbreviations: TK, tyrosine kinase; P, phosphorylation; PI3-k, phosphoinositide 3-kinases; Arrows (|) indicate experimentally verified stimulatory interactions, which may not be direct. Inhibitory interactions are denoted as ⊥.

Possible Homo sapiens genes, matched automatically to the figure's text: PIK3CA, PDGFD, PIK3CB, PIK3R3, PIK3R5, PIK3R6, PDGFRB, AKT1, AKT2, PIK3R4, PDGFRA, PDGFC, PIK3CD, PDGFA, PIK3CG, AKT3, PDGFB
